MNXR164687: reaction in the MetaNetX namespace

Reaction: (+)-artemisinate (MNXM13415) + H(+) (MNXM1) + O2 (MNXM735438) = (-)-arteannuin B (MNXM819263) + H2O (WATER)
Mass and charge balanced.
Compounds:
- (+)-artemisinate (MNXM13415; chebi:64782), C15H21O2, charge -1, SMILES C=C(C(=O)[O-])[C@@H]1CC[C@@H](C)[C@@H]2CCC(C)=C[C@@H]21
- H(+) (MNXM1; mnx:PROTON), H, charge 1, SMILES [H+]
- O2 (MNXM735438; chebi:15379), O2, charge 0, SMILES O=O
- (-)-arteannuin B (MNXM819263; metacycM:CPD-21877), C15H20O3, charge 0, SMILES C=C1C(=O)OC23[C@H]1CC[C@@H](C)[C@@H]2CC[C@@]1(C)O[C@@H]31
- H2O (WATER; mnx:WATER), H2O, charge 0, SMILES [H]O[H]

The same reaction in each source database:
- MetaCyc RXN-20257: artemisinate + dioxygen + H+ => (-)-arteannuin B + H2O
